An enzyme

[Reaction]
  L-arabinitol + NAD+ = L-ribulose + NADH + H+

[Reactions in KEGG]
  L-Arabitol + NAD+ <=> L-Ribulose + NADH + H+ (R02441)

[Substrates]
  L-arabinitol; NAD+

[Products]
  L-ribulose; NADH; H+

[Pathways]
  Pentose and glucuronate interconversions (map00040)
  Metabolic pathways (map01100)

The enzyme described above: L-arabinitol 2-dehydrogenase
EC 1.1.1.13
Class: Oxidoreductases > Acting on the CH-OH group of donors > With NAD+ or NADP+ as acceptor
Systematic name: L-arabinitol:NAD+ 2-oxidoreductase (L-ribulose-forming)
Also called: L-arabinitol dehydrogenase (ribulose-forming); L-arabinitol (ribulose-forming) dehydrogenase

[History]
  EC 1.1.1.13 created 1961

[References]
  CHIANG C and KNIGHT SG. L-Arabinose metabolism by cell-free extracts of Penicillium chrysogenum. Biochim Biophys Acta 46:271-8 (1961) PMID:13692999
